Tetrahydrofolate interconversion in Azorhizobium caulinodans (strain ATCC 43989 / DSM 5975 / JCM 20966 / LMG 6465 / NBRC 14845 / NCIMB 13405 / ORS 571)

Class: One-carbon metabolism

Member: Bifunctional protein FolD, gene folD (AZC_2306), UniProt A8I5P5, EC 1.5.1.5, 3.5.4.9
  (6R)-5,10-methylene-5,6,7,8-tetrahydrofolate + NADP(+) = (6R)-5,10-methenyltetrahydrofolate + NADPH [RHEA:22812]
  (6R)-5,10-methenyltetrahydrofolate + H2O = (6R)-10-formyltetrahydrofolate + H(+) [RHEA:23700]
  Function: Catalyzes the oxidation of 5,10-methylenetetrahydrofolate to 5,10-methenyltetrahydrofolate and then the hydrolysis of 5,10-methenyltetrahydrofolate to 10-formyltetrahydrofolate.
  Evidence for the pathway: by sequence model
